Text mining of the figure suggests these Homo sapiens genes: RELA, SYT1, GORASP1, WNK1, CD40, ARHGEF7, ASCC1, H3P40, NFKB1, TNF, IL1B, IL6, SNHG16

Caption: Diagram of the SNHG16 mechanism in diabetes
Paper: Silencing LncRNA SNHG16 suppresses the diabetic inflammatory response by targeting the miR-212-3p/NF-κB signaling pathway. Linjuan Huang, et al. Diabetol Metab Syndr. 2023;15:119. PMC10245462, F7
Pathway figure: Silencing LncRNA SNHG16 suppresses the diabetic inflammatory response by targeting the miR-212-3p/NFKB signaling pathway
